MNXR116345: RXN-10138.c

Reaction: adenosine 3',5'-bisphosphate (MNXM1103458) + isorhamnetin 3-sulfate (MNXM11925) + H(+) (MNXM1) = 3'-phosphoadenylyl sulfate (MNXM1104555) + isorhamnetin (MNXM8774)
Mass and charge balanced.
Compounds:
- adenosine 3',5'-bisphosphate (MNXM1103458; chebi:58343), C10H11N5O10P2, charge -4, SMILES NC1=NC=NC2=C1N=CN2[C@@H]1O[C@H](COP(=O)([O-])[O-])[C@@H](OP(=O)([O-])[O-])[C@H]1O
- isorhamnetin 3-sulfate (MNXM11925; metacycM:CPD-10900), C16H10O10S, charge -2, SMILES COC1=CC(C2=C(OS(=O)(=O)[O-])C(=O)C3=C(C=C([O-])C=C3O)O2)=CC=C1O
- H(+) (MNXM1; mnx:PROTON), H, charge 1, SMILES [H+]
- 3'-phosphoadenylyl sulfate (MNXM1104555; chebi:58339), C10H11N5O13P2S, charge -4, SMILES NC1=NC=NC2=C1N=CN2[C@@H]1O[C@H](COP(=O)([O-])OS(=O)(=O)[O-])[C@@H](OP(=O)([O-])[O-])[C@H]1O
- isorhamnetin (MNXM8774; chebi:144055), C16H11O7, charge -1, SMILES COC1=C(O)C=CC(C2=C(O)C(=O)C3=C(C=C([O-])C=C3O)O2)=C1
EC numbers: 2.8.2.25 (flavonol 3-sulfotransferase)

The same reaction in each source database:
- MetaCyc RXN-10138: isorhamnetin + 3'-phosphoadenylyl-sulfate => adenosine 3',5'-bisphosphate + H+ + isorhamnetin 3-sulfate
- SABIO-RK 12651: 3'-Phosphoadenylyl sulfate + Isorhamnetin = Adenosine 3',5'-bisphosphate + Isorhamnetin 3-sulfate
- ModelSEED rxn20880 (RXN-10138.c): 3-phosphoadenylylsulfate + Isorhamnetin = Adenosine 3-5-bisphosphate + H+ + 3' methylquercetin 3-sulphate
